Equation: (2E,6E)-farnesyl diphosphate + H2O = 5-hydroxy-alpha-gurjunene + diphosphate
Left side:
- (2E,6E)-farnesyl diphosphate [2-trans,6-trans-farnesyl diphosphate(3−)]: CHEBI:175763; formula C15H25O7P2, charge -3; SMILES CC(C)=CCC/C(C)=C/CC/C(C)=C/COP(=O)([O-])OP(=O)([O-])[O-]
- H2O [water]: CHEBI:15377; formula H2O, charge 0; SMILES O
Right side:
- 5-hydroxy-alpha-gurjunene [5-hydroxy-α-gurjunene]: CHEBI:138167; formula C15H26O, charge 0; SMILES CC1CC[C@@H]2[C@H](C)CC[C@@H]3[C@@H](C3(C)C)C12O
- diphosphate [diphosphate(3−)]: CHEBI:33019; formula HO7P2, charge -3; SMILES O=P([O-])([O-])OP(=O)([O-])O
Reaction SMILES (left to right): CC(C)=CCC/C(C)=C/CC/C(C)=C/COP(=O)([O-])OP(=O)([O-])[O-].[H]O[H]>>[H][C@@]12C(C)(C)[C@]1([H])CC[C@@H](C)[C@@]1([H])CCC(C)C21O.O=P([O-])([O-])OP(=O)([O-])O
Status: approved, chemically balanced.

Enzymes curated in Swiss-Prot (1 proteins, 1 organisms):
- Marchantia polymorpha (Common liverwort) (Marchantia aquatica): MTPSL4 (A0A1L5YKS7; physiological direction left-to-right; experimental; PMID:27650333)

Literature: PMID:27650333

Enzyme classification: EC 4.2.3.184, 5-hydroxy-alpha-gurjunene synthase
Cross-references: MetaCyc RXN-18889; KEGG R11849
Rhea entry RHEA:54380.
